Pyrimidine metabolism; rn00670 One carbon pool by folate; rn01100 Metabolic pathways in Acinetobacter baumannii ATCC 19606 = CIP 70.34 = JCM 6841
Subsystem of Curated model of A. baumannii ATCC 19606 (BioModels MODEL2406250008), a genome-scale metabolic model of Acinetobacter baumannii ATCC 19606 = CIP 70.34 = JCM 6841. It holds 1 reaction and 1 gene.

1. 5,10-Methylenetetrahydrofolate:dUMP C-methyltransferase (R02101), EC 2.1.1.45
   Dihydrofolate + dTMP ⇌ dUMP + 5,10-Methylenetetrahydrofolate  (cytoplasm)
   Genes: PROKKA_00669